Organism: Mus musculus
Source: CellChatDB v2

Ligand -> receptor pairs (+ joins subunits):
Itga4+Itgb1 -> Vcam1 (cell-cell contact; KEGG: mmu04514)
Itga9+Itgb1 -> Vcam1 (cell-cell contact; KEGG: mmu04514)
Itga4+Itgb7 -> Vcam1 (cell-cell contact; KEGG: mmu04514)
Vcam1 -> Itgad+Itgb2 (cell-cell contact; PMID 9525279)

Ligand-side genes: Itga4 (Integrin alpha-4); Itga9 (Integrin alpha-9); Itgb1 (Integrin beta-1); Itgb7 (Integrin beta-7); Vcam1 (Vascular cell adhesion protein 1)
Receptor genes: Itgad (Integrin alpha-D); Itgb2 (Integrin beta-2); Vcam1 (Vascular cell adhesion protein 1)

Signalling family: VCAM signalling